mevalonate pathway II (haloarchaea)

Source: MetaCyc pathway diagram

Identifier: PWY-6174

Processes:
1. 2 acetyl-CoA <=> acetoacetyl-CoA + coenzyme A
   catalysed by: cytosolic acetyl-CoA acetyltransferase; acetyl-CoA C-acetyltransferase; PhaA; MvaE (inhibited by coenzyme A); Erg10; PhbA; AtoB (inhibited by acetoacetyl-CoA); acetoacetyl-CoA thiolase; BktB; mitochondrial acetyl-CoA acetyltransferase (needs or is activated by K+ [mitochondrial matrix], Na+ [mitochondrial matrix]); acetyl-CoA acetyltransferase; Thl (inhibited by ATP, iodoacetamide, butanoyl-CoA, 5,5'-dithio-bis-2-nitrobenzoate, coenzyme A)
2. acetyl-CoA + H2O + acetoacetyl-CoA => HMG-CoA + H+ + coenzyme A
   catalysed by: hydroxymethyl glutaryl-CoA synthase; mitochondrial hydroxymethylglutaryl-CoA synthase; hydroxymethylglutaryl-CoA synthase; hydroxymethylglutaryl CoA synthase; MvaS
3. HMG-CoA + 2 NADPH + 2 H+ <=> coenzyme A + 2 NADP+ + (R)-mevalonate
   catalysed by: HmgA; Hmg1 [membrane] (inhibited by ergosterol [membrane]); MvaE (inhibited by fluvastatin); Hmg2 [membrane] (inhibited by ergosterol [membrane]); 3-hydroxy-3-methylglutaryl-coenzyme A reductase (inhibited by cholesterol [endoplasmic reticulum membrane]); 3-hydroxy-3-methylglutaryl coenzyme A reductase
4. (R)-mevalonate + ATP <=> (R)-mevalonate 5-phosphate + H+ + ADP
   catalysed by: mevalonate kinase; Erg12; Mvk; mevalonate kinase (needs or is activated by (2E,6E)-farnesyl diphosphate) (inhibited by geranyl diphosphate)
5. (R)-mevalonate 5-phosphate + ATP => ADP + isopentenyl phosphate + phosphate + CO2
   catalysed by: MvaD
6. isopentenyl phosphate + ATP <=> IPP + ADP
   catalysed by: isopentenyl phosphate kinase (inhibited by ADP); isopentenyl phosphate kinase
7. IPP <=> DMAPP
   catalysed by: isopentenyl-diphosphate delta-isomerase 1 [peroxisome] (needs or is activated by Mg2+ [peroxisome]); Idi1 [cytoplasm]; isopentenyl-diphosphate delta-isomerase 2 [peroxisome]; isopentenyl diphosphate isomerase; Idi (needs or is activated by Zn2+, Mg2+) (inhibited by bromohydrin of isopentenyl pyrophosphate, iodoacetamide); isopentenyl pyrophosphate isomerase [chromoplast]; Fni
